DLX3: pathway-derived functional interactions
Reactome functional interaction network. Organism: Homo sapiens.

DLX3 is acted on by [expression control] RAD21.